Olfr482 (MGI:MGI:3030316)
GO-CAM causal activity model. Organism: Mus musculus.

Annotated activities:
- Or5p58 acts causally upstream of or within G protein-coupled receptor signaling pathway [sequence alignment: PMID 14611657]
- Or5p58 acts causally upstream of or within sensory perception of smell [sequence alignment: PMID 14611657]
- Or5p58 has olfactory receptor activity [sequence alignment: PMID 14611657]
Other statements:
- Or5p58 (located in membrane) [sequence alignment: PMID 14611657]